Reaction: 4-guanidinobutanoate + NH4(+) = 4-guanidinobutanamide + H2O
Mass and charge balanced.
Compounds:
- 4-guanidinobutanoate (MNXM1312; chebi:57486), C5H11N3O2, charge 0, SMILES NC(=[NH2+])NCCCC(=O)[O-]
- NH4(+) (MNXM729302; chebi:28938), H4N, charge 1, SMILES [H][N+]([H])([H])[H]
- 4-guanidinobutanamide (MNXM2617; chebi:58365), C5H13N4O, charge 1, SMILES NC(=[NH2+])NCCCC(N)=O
- H2O (WATER; mnx:WATER), H2O, charge 0, SMILES [H]O[H]

The same reaction in each source database:
- BiGG: Ammonium + 4 Guanidinobutanoate C5H11N3O2 = H2O H2O + 4 Guanidinobutanamide C5H13N4O
- BiGG: H+ + 4 Guanidinobutanoate C5H11N3O2 + Ammonia = H2O H2O + 4 Guanidinobutanamide C5H13N4O
- KEGG: 4-Guanidinobutanamide + H2O <=> 4-Guanidinobutanoate + Ammonia
- MetaCyc: 4-guanidinobutanamide + H2O => ammonium + 4-guanidinobutanoate
- Rhea: 4-guanidinobutanamide + H2O = 4-guanidinobutanoate + NH4(+)
- ModelSEED: H2O + 4-Guanidinobutanamide = NH3 + 4-Guanidinobutanoate

Names: GUANIDINOBUTANAMIDE-NH3-RXN; Amidase; 4-guanidinobutanamide amidohydrolase; 4-Guanidinobutanamide amidohydrolase; Probable amidase; R03180; amidase; AMID; GUANIDINOBUTANAMIDE-NH3-RXN.d; GUANIDINOBUTANAMIDE-NH3-RXN.e
EC numbers: 3.5.1.4 (amidase)
Source identifiers: BiGG AMID, BiGG AMID_2, KEGG R03180, MetaCyc GUANIDINOBUTANAMIDE-NH3-RXN, Rhea 34375, ModelSEED rxn02275, ModelSEED rxn30347, ModelSEED rxn38141, ModelSEED rxn38142
MetaNetX MNXR154640
